Candidate Homo sapiens genes, from OCR of the figure and alias matching: PRKAA1, PRKAG3, PRKAA2, PRKAG2, RPTOR, FOXO6, PRKAB1, PRKAB2, FOXO1, FOXO4, MTOR, FOXO3, PRKAG1

Caption: Regulation of energy homeostasis, reproductive processes, and somatic growth or maintenance by signaling pathways that perceive and respond to nutrient availability. (A) Nutrient abundance leads to increased insulin/IGF-1 and mTORC1 signaling, which collectively promote cellular processes that support energy storage or expenditure, increased reproduction, and growth. (B) Nutrient depletion leads to increased AMPK signaling and transcriptional activity of FoxO transcription factors, which promote protective cellular processes that support energy production or conservation, maintenance of reproductive function rather than progeny production, and lifespan extension. This simplified model does not account for macronutrient-specific responses or tissue-specific nutrient detection, and it does not distinguish between different tissues when summarizing downstream signaling effects. Black arrows indicate increased stimulation of a signaling pathway in response to the environmental conditions, and gray dotted arrows indicate little or no stimulation of a signaling pathway under the environmental conditions. Large text or arrows indicate relatively high levels of signaling compared with small text or arrows; blue indicates up-regulation or promotion, and red indicates down-regulation or suppression.
Paper: Regulation of reproduction and longevity by nutrient-sensing pathways. Nicole M. Templeman, et al. J Cell Biol. 2018 Jan 2;217(1):93-106. PMC5748989, F3
Pathway figure: Regulation of reproduction and longevity by nutrient-sensing pathways.
